MNXR172491: 3-methyl-2-oxobutanoate hydroxymethyltransferase

Reaction: (6R)-5,10-methylene-5,6,7,8-tetrahydrofolate + 3-methyl-2-oxopentanoate + H(+) + H2O = (6S)-5,6,7,8-tetrahydrofolate + 3-(Hydroxymethyl)-3-methyl-2-oxopentanoic acid
Mass and charge balanced.
Compounds:
- (6R)-5,10-methylene-5,6,7,8-tetrahydrofolate (MNXM1102150; chebi:15636), C20H21N7O6, charge -2, SMILES NC1=NC2=C(C(=O)N1)N1CN(C3=CC=C(C(=O)N[C@@H](CCC(=O)[O-])C(=O)[O-])C=C3)C[C@H]1CN2
- 3-methyl-2-oxopentanoate (MNXM1363844; chebi:28654), C6H9O3, charge -1, SMILES CCC(C)C(=O)C(=O)[O-]
- H(+) (MNXM1; mnx:PROTON), H, charge 1, SMILES [H+]
- H2O (WATER; mnx:WATER), H2O, charge 0, SMILES [H]O[H]
- (6S)-5,6,7,8-tetrahydrofolate (MNXM1103936; chebi:57453), C19H21N7O6, charge -2, SMILES NC1=NC2=C(N[C@@H](CNC3=CC=C(C(=O)N[C@@H](CCC(=O)[O-])C(=O)[O-])C=C3)CN2)C(=O)N1
- 3-(Hydroxymethyl)-3-methyl-2-oxopentanoic acid (MNXM819719; sabiorkM:30519), C7H12O4, charge 0, SMILES CCC(C)(CO)C(=O)C(=O)O
EC numbers: 2.1.2.11 (3-methyl-2-oxobutanoate hydroxymethyltransferase)

The same reaction in each source database:
- SABIO-RK 14655: H2O + 5,10-Methylenetetrahydrofolate + 3-Methyl-2-oxopentanoate = 5,6,7,8-Tetrahydrofolate + 3-(Hydroxymethyl)-3-methyl-2-oxopentanoic acid
